Pathway: tRNA-queuosine biosynthesis
Organism: Vibrio vulnificus (strain CMCP6)

Class: tRNA modification

Member: S-adenosylmethionine:tRNA ribosyltransferase-isomerase, gene queA (VV1_0446), UniProt Q8DEX9, EC 2.4.99.17
  7-aminomethyl-7-carbaguanosine(34) in tRNA + S-adenosyl-L-methionine = epoxyqueuosine(34) in tRNA + adenine + L-methionine + 2 H(+) [RHEA:32155]
  Location: Cytoplasm
  Evidence for the pathway: by sequence model
Member: NADPH-dependent 7-cyano-7-deazaguanine reductase, gene queF (VV1_0297), UniProt Q8DFB8, EC 1.7.1.13
  7-aminomethyl-7-carbaguanine + 2 NADP(+) = 7-cyano-7-carbaguanine + 2 NADPH + 3 H(+) [RHEA:13409]
  Location: Cytoplasm
  Function: Catalyzes the NADPH-dependent reduction of 7-cyano-7-deazaguanine (preQ0) to 7-aminomethyl-7-deazaguanine (preQ1).
  Evidence for the pathway: by sequence model
Member: Queuine tRNA-ribosyltransferase, gene tgt (VV1_0445), UniProt Q8DEY0, EC 2.4.2.29
  7-aminomethyl-7-carbaguanine + guanosine(34) in tRNA = 7-aminomethyl-7-carbaguanosine(34) in tRNA + guanine [RHEA:24104]
  Cofactors: Zn(2+)
  Function: Catalyzes the base-exchange of a guanine (G) residue with the queuine precursor 7-aminomethyl-7-deazaguanine (PreQ1) at position 34 (anticodon wobble position) in tRNAs with GU(N) anticodons (tRNA-Asp, -Asn, -His and -Tyr). Catalysis occurs through a double-displacement mechanism. The nucleophile active site attacks the C1' of nucleotide 34 to detach the guanine base from the RNA, forming a covalent enzyme-RNA intermediate. The proton acceptor active site deprotonates the incoming PreQ1, allowing a nucleophilic attack on the C1' of the ribose to form the product. After dissociation, two additional enzymatic reactions on the tRNA convert PreQ1 to queuine (Q), resulting in the hypermodified nucleoside queuosine (7-(((4,5-cis-dihydroxy-2-cyclopenten-1-yl)amino)methyl)-7-deazaguanosine).
  Evidence for the pathway: by sequence model
